Ortholog: small nucleolar RNA SNOR117
KEGG ortholog K27183
Symbol: SNOR117

## Genes in model organisms
Arabidopsis thaliana (thale cress): AT1G09883
